# compound 18 [PMID: 40773370]
Type: synthetic organic

Targets:
- CoV 3C-like (main) protease (inhibitor, inhibition; pIC50 7.0-9.0; mers-cov)
- CoV 3C-like (main) protease (inhibitor, inhibition; pIC50 7.0; sars-cov-2)